Pathway figure: Functions of iTreg in the TME
Paper: FOXP3+ Treg as a therapeutic target for promoting anti-tumor immunity. Theresa L. Whiteside. Expert Opin Ther Targets. 2018 Apr;22(4):353-363. PMC6126897, F2
Candidate Homo sapiens genes, from OCR of the figure and alias matching: ADO, LAP, PTEN, FOXP3, MTOR

Caption: Functions of iTreg in the TME. (A). An adenosine-producing CD4+CD39+ iTreg upregulates A2ARs expression levels thus facilitating autocrine signaling, which promotes iTreg suppressor functions. (B). In the TME, signals delivered by PD-L1 to PD-1 expressed on Treg upregulate PTEN, which blocks the AKT/mTOR pathway, so that Treg signal via STAT5. This increases Treg stability, promotes Treg proliferation and enhances Treg suppressor functions.
